MNXR129537: nitric-oxide reductase (cytochrome c)

Reaction: NADP(+) (MNXM5) + nitrous oxide (MNXM738430) + H2O (WATER) = 2 nitric oxide + NADPH (MNXM738702)
Not balanced or not checked.
Compounds:
- NADP(+) (MNXM5; chebi:58349), C21H25N7O17P3, charge -3, SMILES NC(=O)C1=CC=C[N+]([C@@H]2O[C@H](COP(=O)([O-])OP(=O)([O-])OC[C@H]3O[C@@H](N4C=NC5=C4N=CN=C5N)[C@H](OP(=O)([O-])[O-])[C@@H]3O)[C@@H](O)[C@H]2O)=C1
- nitrous oxide (MNXM738430; chebi:17045), N2O, charge 0, SMILES N#[N+][O-]
- H2O (WATER; mnx:WATER), H2O, charge 0, SMILES [H]O[H]
- nitric oxide (named as in the source reaction)
- NADPH (MNXM738702; chebi:57783), C21H26N7O17P3, charge -4, SMILES NC(=O)C1=CN([C@@H]2O[C@H](COP(=O)([O-])OP(=O)([O-])OC[C@H]3O[C@@H](N4C=NC5=C4N=CN=C5N)[C@H](OP(=O)([O-])[O-])[C@@H]3O)[C@@H](O)[C@H]2O)C=CC1
EC numbers: 1.7.2.5 (nitric-oxide reductase (cytochrome c))

The same reaction in each source database:
- SABIO-RK 10229: H+ + NADPH + 2 Nitric oxide = H2O + NADP+ + Nitrous oxide
